Curated chemical-gene interactions, Comparative Toxicogenomics Database
Organism: Mus musculus

Effects on cell and tissue processes:
- the compound inhibits the reaction [Ethanol results in decreased cellular metabolic process], in Hepatocytes, Cell Line, Transformed (PMID 39862944)

Compound: tubuloside A (MeSH C000730538)
